enabled by zranb3 Drer
GO-CAM causal activity model. Organism: Danio rerio.
Gene products: zranb3

Activities:
1. activity of zranb3 [mutant phenotype: PMID 31324766]
   is causally upstream of or within regulation of type B pancreatic cell apoptotic process [mutant phenotype: PMID 31324766]
Other statements:
- molecular_function
- regulation of type B pancreatic cell apoptotic process
- zranb3